MNXR132249: subtilisin

Reaction: N-Acetyl-4-nitro-L-phenylalanine (MNXM168434) + methanol (MNXM729799) = N-Acetyl-4-nitro-L-phenylalanine methyl ester (MNXM168435) + H2O (WATER)
Not balanced or not checked.
EC numbers: 3.4.21.62 (subtilisin)

The same reaction in each source database:
- SABIO-RK 13698: H2O + N-Acetyl-4-nitro-L-phenylalanine methyl ester = Methanol + N-Acetyl-4-nitro-L-phenylalanine
